Organism: Mus musculus

Ligands in cell-cell communication lists:
- L-Dopa: listed by MEBOCOST; metabolite receptor

Receptor: Gpr143
Protein name: G protein-coupled receptor 143